RHEA:58420: prenol + NADP(+) = 3-methyl-2-butenal + NADPH + H(+)

Left side:
- prenol: CHEBI:16019; formula C5H10O, charge 0; SMILES CC(C)=CCO
- NADP(+) [NADP(3−)]: CHEBI:58349; formula C21H25N7O17P3, charge -3; SMILES NC(=O)c1ccc[n+]([C@@H]2O[C@H](COP(=O)([O-])OP(=O)([O-])OC[C@H]3O[C@@H](n4cnc5c(N)ncnc54)[C@H](OP(=O)([O-])[O-])[C@@H]3O)[C@@H](O)[C@H]2O)c1
Right side:
- 3-methyl-2-butenal [3-methylbut-2-enal]: CHEBI:15825; formula C5H8O, charge 0; SMILES CC(C)=CC=O
- NADPH [NADPH(4−)]: CHEBI:57783; formula C21H26N7O17P3, charge -4; SMILES NC(=O)C1=CN([C@@H]2O[C@H](COP(=O)([O-])OP(=O)([O-])OC[C@H]3O[C@@H](n4cnc5c(N)ncnc54)[C@H](OP(=O)([O-])[O-])[C@@H]3O)[C@@H](O)[C@H]2O)C=CC1
- H(+) [hydron]: CHEBI:15378; formula H, charge 1; SMILES [H+]
Reaction SMILES (left to right): CC(C)=CCO.NC(=O)C1=CC=C[N+]([C@@H]2O[C@H](COP(=O)([O-])OP(=O)([O-])OC[C@H]3O[C@@H](N4C=NC5=C4N=CN=C5N)[C@H](OP(=O)([O-])[O-])[C@@H]3O)[C@@H](O)[C@H]2O)=C1>>CC(C)=CC=O.NC(=O)C1=CN([C@@H]2O[C@H](COP(=O)([O-])OP(=O)([O-])OC[C@H]3O[C@@H](N4C=NC5=C4N=CN=C5N)[C@H](OP(=O)([O-])[O-])[C@@H]3O)[C@@H](O)[C@H]2O)C=CC1.[H+]
Status: approved, chemically balanced.
Gene Ontology function: GO:0008106 alcohol dehydrogenase (NADP+) activity
Specific form of: a primary alcohol + NADP(+) = an aldehyde + NADPH + H(+) (RHEA:15937)

Enzymes curated in Swiss-Prot (8 proteins, 7 organisms):
- Homo sapiens (Human): AKR1B10, Aldo-keto reductase family 1 member B10 (O60218; experimental; PMID:19563777); AKR1B1, Aldo-keto reductase family 1 member B1 (P15121; experimental; PMID:21329684)
- Bos taurus (Bovine): AKR1B1, Aldo-keto reductase family 1 member B1 (P16116; by similarity)
- Drosophila melanogaster (Fruit fly): Ar1, Aldo-keto reductase 1B (M9PF61; by similarity)
- Mus musculus (Mouse): Akr1b1, Aldo-keto reductase family 1 member B1 (P45376; by similarity)
- Oryctolagus cuniculus (Rabbit): AKR1B1, Aldo-keto reductase family 1 member B1 (P15122; by similarity)
- Rattus norvegicus (Rat): Akr1b1, Aldo-keto reductase family 1 member B1 (P07943; by similarity)
- Sus scrofa (Pig): AKR1B1, Aldo-keto reductase family 1 member B1 (P80276; by similarity)

Literature: PMID:19563777
